Organism: Bos taurus
Type: enzyme
General function: Involved in ARF GTPase activator activity

Associated metabolites
Zinc

Protein: LOC516032 protein (gene LOC516032, UniProt A0JNP8, BMDBP02411)